Cyclic AMP (part 2 of 2)
Rattus norvegicus, Comparative Toxicogenomics Database, MeSH D000242

- Clozapine inhibits the reaction [Cyclic AMP binds to PRKAR2B protein] (PMID 11907174)
- Haloperidol promotes the reaction [Cyclic AMP binds to PRKAR2B protein] (PMID 11907174)
- [Atrazine results in increased abundance of Cyclic AMP] which results in increased secretion of PRL protein (PMID 23022511)
- [N-(2-cyclohexyloxy-4-nitrophenyl)methanesulfonamide results in decreased activity of PTGS2 protein] inhibits the reaction [[sodium bisulfite co-treated with sodium sulfite] results in increased abundance of Cyclic AMP] (PMID 21873648)
- PTH protein results in increased abundance of Cyclic AMP (PMID 26851681)
- 2,2-bis(4-hydroxyphenyl)-1,1,1-trichloroethane affects the reaction [Cyclic AMP affects the expression of RAB3B mRNA] (PMID 19414516)
- [Pentoxifylline results in increased abundance of Cyclic AMP] results in increased abundance of [RAP1B protein binds to Guanosine Triphosphate] (PMID 21693435)
- 2,2-bis(4-hydroxyphenyl)-1,1,1-trichloroethane affects the reaction [Cyclic AMP affects the expression of RBM12 mRNA] (PMID 19414516)
- 2,2-bis(4-hydroxyphenyl)-1,1,1-trichloroethane affects the reaction [Cyclic AMP affects the expression of RGL1 mRNA] (PMID 19414516)
- 2,2-bis(4-hydroxyphenyl)-1,1,1-trichloroethane affects the reaction [Cyclic AMP affects the expression of RMDN3 mRNA] (PMID 19414516)
- Epinephrine inhibits the reaction [SCT protein results in increased abundance of Cyclic AMP] (PMID 6312992)
- SCT protein results in increased abundance of Cyclic AMP (PMID 6312992)
- 2,2-bis(4-hydroxyphenyl)-1,1,1-trichloroethane affects the reaction [Cyclic AMP affects the expression of SDC1 mRNA] (PMID 19414516)
- [Colforsin results in increased abundance of Cyclic AMP] which results in increased expression of SLC2A5 protein (PMID 8037665)
- [[Colforsin results in increased abundance of Cyclic AMP] which results in increased expression of SLC2A5 protein] which results in increased uptake of Fructose (PMID 8037665)
- Nitric Oxide inhibits the reaction [SLC4A2 protein promotes the reaction [Cyclic AMP results in increased transport of Bicarbonates]] (PMID 12612912)
- SLC4A2 protein promotes the reaction [Cyclic AMP results in increased transport of Bicarbonates] (PMID 12612912)
- 2,2-bis(4-hydroxyphenyl)-1,1,1-trichloroethane affects the reaction [Cyclic AMP affects the expression of SMOC2 mRNA] (PMID 19414516)
- 2,2-bis(4-hydroxyphenyl)-1,1,1-trichloroethane affects the reaction [Cyclic AMP affects the expression of SNX33 mRNA] (PMID 19414516)
- 2,2-bis(4-hydroxyphenyl)-1,1,1-trichloroethane affects the reaction [Cyclic AMP affects the expression of ST6GAL2 mRNA] (PMID 19414516)
- 2,2-bis(4-hydroxyphenyl)-1,1,1-trichloroethane affects the reaction [Cyclic AMP affects the expression of TAS1R2 mRNA] (PMID 19414516)
- 2,2-bis(4-hydroxyphenyl)-1,1,1-trichloroethane affects the reaction [Cyclic AMP affects the expression of TAX1BP1 mRNA] (PMID 19414516)
- 2,2-bis(4-hydroxyphenyl)-1,1,1-trichloroethane affects the reaction [Cyclic AMP affects the expression of TEX14 mRNA] (PMID 19414516)
- 2,2-bis(4-hydroxyphenyl)-1,1,1-trichloroethane affects the reaction [Cyclic AMP affects the expression of TMSB15B2 mRNA] (PMID 19414516)
- 2,2-bis(4-hydroxyphenyl)-1,1,1-trichloroethane affects the reaction [Cyclic AMP affects the expression of TMTC4 mRNA] (PMID 19414516)
- 2-(2-amino-3-methoxyphenyl)-4H-1-benzopyran-4-one inhibits the reaction [Cyclic AMP results in increased expression of TRPV4 mRNA] (PMID 22187434)
- 2-(2-amino-3-methoxyphenyl)-4H-1-benzopyran-4-one inhibits the reaction [Cyclic AMP results in increased expression of TRPV4 protein] (PMID 22187434)
- 2,2-bis(4-hydroxyphenyl)-1,1,1-trichloroethane affects the reaction [Cyclic AMP affects the expression of TTC6 mRNA] (PMID 19414516)
- 2,2-bis(4-hydroxyphenyl)-1,1,1-trichloroethane affects the reaction [Cyclic AMP affects the expression of UBA5 mRNA] (PMID 19414516)
- 2,2-bis(4-hydroxyphenyl)-1,1,1-trichloroethane affects the reaction [Cyclic AMP affects the expression of VASH1 mRNA] (PMID 19414516)
- 2,2-bis(4-hydroxyphenyl)-1,1,1-trichloroethane affects the reaction [Cyclic AMP affects the expression of VASH2 mRNA] (PMID 19414516)
- 2,2-bis(4-hydroxyphenyl)-1,1,1-trichloroethane affects the reaction [Cyclic AMP affects the expression of VAT1 mRNA] (PMID 19414516)
- alpha-hexachlorocyclohexane inhibits the reaction [VIP protein results in increased abundance of Cyclic AMP] (PMID 2467674)
- Endrin inhibits the reaction [VIP protein results in increased abundance of Cyclic AMP] (PMID 2467674)
- Hexachlorocyclohexane inhibits the reaction [VIP protein results in increased abundance of Cyclic AMP] (PMID 20732086, 2467674)
- VIP protein results in increased abundance of Cyclic AMP (PMID 20732086, 2467674)
- VIP results in increased abundance of Cyclic AMP (PMID 1657658)

Effects on cell and tissue processes:
- [NPR3 protein results in increased adenylate cyclase-inhibiting G protein-coupled receptor signaling pathway] which results in decreased chemical synthesis of Cyclic AMP, in Embryo, Mammalian, Aorta, Thoracic, Muscle, Smooth, Vascular, Cell Line (PMID 19252090)
- [Manganese affects cAMP biosynthetic process] which results in decreased abundance of Cyclic AMP, in PC12 Cells (PMID 31161640)
- Prazosin inhibits the reaction [[Synephrine results in increased cAMP biosynthetic process] which results in increased secretion of Cyclic AMP], in Liver (PMID 24287564)
- Propranolol inhibits the reaction [[Synephrine results in increased cAMP biosynthetic process] which results in increased secretion of Cyclic AMP], in Liver (PMID 24287564)
- Rolipram inhibits the reaction [[Manganese affects cAMP biosynthetic process] which results in decreased abundance of Cyclic AMP], in PC12 Cells (PMID 31161640)
- [Synephrine results in increased cAMP biosynthetic process] which results in increased secretion of Cyclic AMP, in Liver (PMID 24287564)
- Yohimbine inhibits the reaction [[Synephrine results in increased cAMP biosynthetic process] which results in increased secretion of Cyclic AMP], in Liver (PMID 24287564)
- 1,1-dimethylbutyl-1-deoxy-Delta(9)-THC inhibits the reaction [[Colforsin affects cAMP metabolic process] which results in increased abundance of Cyclic AMP], in Brain, Neuroglia, Cell Line, Transformed (PMID 30529211)
- 1,1-dimethylbutyl-1-deoxy-Delta(9)-THC inhibits the reaction [[F2 protein affects cAMP metabolic process] which results in decreased abundance of Cyclic AMP], in Brain, Microglia, Cells, Cultured (PMID 27261088)
- 1-(2,3-dichlorobenzoyl)-5-methoxy-2-methyl-(2-(mopholin-4-yl)ethyl)-1H-indole inhibits the reaction [3-(2-hydroxy-4-(1,1-dimethylheptyl)phenyl)-4-(3-hydroxypropyl)cyclohexanol inhibits the reaction [[Colforsin results in increased cAMP metabolic process] which results in increased abundance of Cyclic AMP]], in HEK293 Cells (PMID 27927913)
- [1,2-Dimethylhydrazine affects cAMP metabolic process] which results in decreased abundance of Cyclic AMP, in Colon, Intracellular Space (PMID 34627785)
- 2',5'-dideoxyadenosine inhibits the reaction [[Colforsin affects cAMP metabolic process] which results in increased abundance of Cyclic AMP], in Myoblasts, Cardiac, Cell Line (PMID 35901927)
- 2-iodohexadecanal inhibits the reaction [[Methimazole affects cAMP metabolic process] which results in increased abundance of Cyclic AMP], in Thyroid Gland (PMID 20036711)
- 3-(1,1-dimethyl-heptyl)-1-hydroxy-9-methoxy-benzo(c)chromen-6-one inhibits the reaction [3-(2-hydroxy-4-(1,1-dimethylheptyl)phenyl)-4-(3-hydroxypropyl)cyclohexanol inhibits the reaction [[Colforsin results in increased cAMP metabolic process] which results in increased abundance of Cyclic AMP]], in HEK293 Cells (PMID 27927913)
- 3-(2-hydroxy-4-(1,1-dimethylheptyl)phenyl)-4-(3-hydroxypropyl)cyclohexanol inhibits the reaction [[Colforsin results in increased cAMP metabolic process] which results in increased abundance of Cyclic AMP], in HEK293 Cells (PMID 27927913)
- [3-nitropropionic acid affects cAMP metabolic process] which results in increased abundance of Cyclic AMP, in Brain (PMID 36509115)
- 6-iodo-5-hydroxy-eicosatrienoic acid, delta-lactone inhibits the reaction [[Methimazole affects cAMP metabolic process] which results in increased abundance of Cyclic AMP], in Thyroid Gland (PMID 20036711)
- [Caffeine results in increased cAMP metabolic process] which results in decreased abundance of Cyclic AMP, in Fetus, Hippocampus, Cell Line, Transformed (PMID 35917217)
- [Caffeine results in increased cAMP metabolic process] which results in decreased abundance of Cyclic AMP, in Fetus, Hippocampus (PMID 35917217)
- caryophyllene inhibits the reaction [[Colforsin affects cAMP metabolic process] which results in increased abundance of Cyclic AMP], in Brain, Neuroglia, Cell Line, Transformed (PMID 30529211)
- Cilostazol inhibits the reaction [[Cyclophosphamide affects cAMP metabolic process] which results in decreased abundance of Cyclic AMP], in Ovary (PMID 32456565)
- [Cisplatin affects cAMP metabolic process] which results in increased abundance of Cyclic AMP, in Testis (PMID 33757793)
- [Colforsin affects cAMP metabolic process] which results in increased abundance of Cyclic AMP, in Brain, Neuroglia, Cell Line, Transformed (PMID 30529211)
- [Colforsin affects cAMP metabolic process] which results in increased abundance of Cyclic AMP, in Myoblasts, Cardiac, Cell Line (PMID 35901927)
- [Colforsin results in increased cAMP metabolic process] which results in increased abundance of Cyclic AMP, in HEK293 Cells (PMID 27927913)
- [Cyclophosphamide affects cAMP metabolic process] which results in decreased abundance of Cyclic AMP, in Ovary (PMID 32456565)
- [decabromobiphenyl ether affects cAMP metabolic process] which results in increased abundance of Cyclic AMP, in Spleen (PMID 38808594)
- [Doxorubicin affects cAMP metabolic process] which results in decreased abundance of Cyclic AMP, in Heart (PMID 36270296)
- [F2 protein affects cAMP metabolic process] which results in decreased abundance of Cyclic AMP, in Brain, Microglia, Cells, Cultured (PMID 27261088)
- iodopravadoline inhibits the reaction [1,1-dimethylbutyl-1-deoxy-Delta(9)-THC inhibits the reaction [[Colforsin affects cAMP metabolic process] which results in increased abundance of Cyclic AMP]], in Brain, Neuroglia, Cell Line, Transformed (PMID 30529211)
- iodopravadoline inhibits the reaction [1,1-dimethylbutyl-1-deoxy-Delta(9)-THC inhibits the reaction [[F2 protein affects cAMP metabolic process] which results in decreased abundance of Cyclic AMP]], in Brain, Microglia, Cells, Cultured (PMID 27261088)
- iodopravadoline inhibits the reaction [caryophyllene inhibits the reaction [[Colforsin affects cAMP metabolic process] which results in increased abundance of Cyclic AMP]], in Brain, Neuroglia, Cell Line, Transformed (PMID 30529211)
- [[Letrozole co-treated with Saccharin] affects cAMP metabolic process] which results in increased abundance of Cyclic AMP, in Ovary (PMID 39032681)
- [Malathion affects cAMP metabolic process] which results in decreased abundance of Cyclic AMP, in Thyroid Gland, Cell Line (PMID 29143548)
- [Methimazole affects cAMP metabolic process] which results in increased abundance of Cyclic AMP, in Thyroid Gland (PMID 20036711)
- N(6)-cyclohexyladenosine inhibits the reaction [[3-nitropropionic acid affects cAMP metabolic process] which results in increased abundance of Cyclic AMP], in Brain (PMID 36509115)
- N(6)-cyclopentyladenosine inhibits the reaction [[Colforsin affects cAMP metabolic process] which results in increased abundance of Cyclic AMP], in Myoblasts, Cardiac, Cell Line (PMID 35901927)
- [[Oxygen deficiency co-treated with Blood Glucose deficiency] results in increased cAMP metabolic process] which results in decreased abundance of Cyclic AMP, in Hippocampus (PMID 34174262)
- [[Paraquat co-treated with Maneb] affects cAMP metabolic process] which results in decreased abundance of Cyclic AMP, in Serum (PMID 27460631, 33368748)
- [[Paraquat co-treated with Maneb] affects cAMP metabolic process] which results in decreased abundance of Cyclic AMP, in Hippocampus (PMID 27460631, 33368748)
- Pentoxifylline inhibits the reaction [[Streptozocin affects cAMP metabolic process] which results in decreased abundance of Cyclic AMP], in Ganglia, Spinal, Neurons (PMID 37431890)
- [Pentylenetetrazole affects cAMP metabolic process] which results in decreased abundance of Cyclic AMP, in Hippocampus (PMID 32653415)
- piclamilast inhibits the reaction [[1,2-Dimethylhydrazine affects cAMP metabolic process] which results in decreased abundance of Cyclic AMP], in Colon, Intracellular Space (PMID 34627785)
- Prasugrel Hydrochloride inhibits the reaction [[[Oxygen deficiency co-treated with Blood Glucose deficiency] results in increased cAMP metabolic process] which results in decreased abundance of Cyclic AMP], in Hippocampus (PMID 34174262)
- Roflumilast inhibits the reaction [[Rotenone affects cAMP metabolic process] which results in decreased abundance of Cyclic AMP], in Corpus Striatum (PMID 36706892)
- Roflumilast promotes the reaction [[Cisplatin affects cAMP metabolic process] which results in increased abundance of Cyclic AMP], in Testis (PMID 33757793)
- [Rolipram co-treated with Pentoxifylline] inhibits the reaction [[Streptozocin affects cAMP metabolic process] which results in decreased abundance of Cyclic AMP], in Ganglia, Spinal, Neurons (PMID 37431890)
- Rolipram inhibits the reaction [[Streptozocin affects cAMP metabolic process] which results in decreased abundance of Cyclic AMP], in Ganglia, Spinal, Neurons (PMID 37431890)
- [Rotenone affects cAMP metabolic process] which results in decreased abundance of Cyclic AMP, in Corpus Striatum (PMID 25446674, 36706892)
- [Saccharin affects cAMP metabolic process] which results in increased abundance of Cyclic AMP, in Ovary (PMID 39032681)
- [saxagliptin affects cAMP metabolic process] which results in increased abundance of Cyclic AMP, in Corpus Striatum (PMID 25446674)
- saxagliptin inhibits the reaction [[Rotenone affects cAMP metabolic process] which results in decreased abundance of Cyclic AMP], in Corpus Striatum (PMID 25446674)
- Sitagliptin Phosphate inhibits the reaction [[Pentylenetetrazole affects cAMP metabolic process] which results in decreased abundance of Cyclic AMP], in Hippocampus (PMID 32653415)
- [Streptozocin affects cAMP metabolic process] which results in decreased abundance of Cyclic AMP, in Ganglia, Spinal, Neurons (PMID 37431890)
- Taurine inhibits the reaction [[[Paraquat co-treated with Maneb] affects cAMP metabolic process] which results in decreased abundance of Cyclic AMP], in Serum (PMID 33368748)
- Taurine inhibits the reaction [[[Paraquat co-treated with Maneb] affects cAMP metabolic process] which results in decreased abundance of Cyclic AMP], in Hippocampus (PMID 33368748)
- vinpocetine inhibits the reaction [[Doxorubicin affects cAMP metabolic process] which results in decreased abundance of Cyclic AMP], in Heart (PMID 36270296)
- 1-Methyl-3-isobutylxanthine promotes the reaction [[Colforsin results in increased cAMP transport] which results in increased secretion of Cyclic AMP], in Insulin-Secreting Cells, Cell Line, Tumor (PMID 12153439)
- [1-Methyl-3-isobutylxanthine results in increased cAMP transport] which results in increased export of Cyclic AMP, in Trachea, Extracellular Fluid (PMID 37442289)
- [Aminophylline results in increased cAMP transport] which results in increased export of Cyclic AMP, in Trachea, Extracellular Fluid (PMID 37442289)
- [Colforsin results in increased cAMP transport] which results in increased secretion of Cyclic AMP, in Insulin-Secreting Cells, Cell Line, Tumor (PMID 12153439)
- [Colforsin results in increased cAMP transport] which results in increased secretion of Cyclic AMP, in Vas Deferens, Extracellular Space (PMID 39151807)
- [Formoterol Fumarate results in increased cAMP transport] which results in increased export of Cyclic AMP, in Trachea, Extracellular Fluid (PMID 37442289)
- [Isoproterenol results in increased cAMP transport] which results in increased secretion of Cyclic AMP, in Vas Deferens, Extracellular Space (PMID 39151807)
- luzindole inhibits the reaction [Melatonin inhibits the reaction [[Colforsin results in increased cAMP transport] which results in increased secretion of Cyclic AMP]], in Insulin-Secreting Cells, Cell Line, Tumor (PMID 12153439)
- Melatonin inhibits the reaction [[Colforsin results in increased cAMP transport] which results in increased secretion of Cyclic AMP], in Insulin-Secreting Cells, Cell Line, Tumor (PMID 12153439)
- Probenecid inhibits the reaction [[Colforsin results in increased cAMP transport] which results in increased secretion of Cyclic AMP], in Insulin-Secreting Cells, Cell Line, Tumor (PMID 12153439)
- [Roflumilast results in increased cAMP transport] which results in increased export of Cyclic AMP, in Trachea, Extracellular Fluid (PMID 37442289)
- verlukast inhibits the reaction [[1-Methyl-3-isobutylxanthine results in increased cAMP transport] which results in increased export of Cyclic AMP], in Trachea, Extracellular Fluid (PMID 37442289)
- verlukast inhibits the reaction [[Aminophylline results in increased cAMP transport] which results in increased export of Cyclic AMP], in Trachea, Extracellular Fluid (PMID 37442289)
- verlukast inhibits the reaction [[Colforsin results in increased cAMP transport] which results in increased secretion of Cyclic AMP], in Vas Deferens, Extracellular Space (PMID 39151807)
- verlukast inhibits the reaction [[Formoterol Fumarate results in increased cAMP transport] which results in increased export of Cyclic AMP], in Trachea, Extracellular Fluid (PMID 37442289)
- verlukast inhibits the reaction [[Isoproterenol results in increased cAMP transport] which results in increased secretion of Cyclic AMP], in Vas Deferens, Extracellular Space (PMID 39151807)
- verlukast inhibits the reaction [[Roflumilast results in increased cAMP transport] which results in increased export of Cyclic AMP], in Trachea, Extracellular Fluid (PMID 37442289)
- Cyclic AMP results in decreased cell chemotaxis, in Cell Line, Tumor (PMID 6299536)
- [Dinoprostone results in decreased cell chemotaxis] which results in increased abundance of Cyclic AMP, in Cell Line, Tumor (PMID 6299536)
- [butaprost affects cell death] which results in increased abundance of Cyclic AMP, in Cerebral Cortex, Cells, Cultured (PMID 16309709)
- [Dinoprostone affects cell death] which results in increased abundance of Cyclic AMP, in Cerebral Cortex, Cells, Cultured (PMID 16309709)
- Cyclic AMP affects gluconeogenesis, in Kidney Tubules (PMID 6273231)
- [Dexamethasone co-treated with Cyclic AMP] results in increased gluconeogenesis, in Hepatocytes, Cells, Cultured (PMID 22676303)
- Fatty Acids analog inhibits the reaction [[Dexamethasone co-treated with Cyclic AMP] results in increased gluconeogenesis], in Hepatocytes, Cells, Cultured (PMID 22676303)
- Fatty Acids analog inhibits the reaction [[Glucagon co-treated with Cyclic AMP] results in increased gluconeogenesis], in Hepatocytes, Cells, Cultured (PMID 22676303)
- [Glucagon co-treated with Cyclic AMP] results in increased gluconeogenesis, in Hepatocytes, Cells, Cultured (PMID 22676303)
- Monensin affects the reaction [Cyclic AMP affects gluconeogenesis], in Kidney Tubules (PMID 6273231)
- Biguanides inhibits the reaction [Cyclic AMP results in increased glucose-6-phosphatase activity], in Liver, Cell Line, Tumor (PMID 22492524)
- Cyclic AMP results in increased glucose-6-phosphatase activity, in Liver, Cell Line, Tumor (PMID 22492524)
- Metformin analog inhibits the reaction [Cyclic AMP results in increased glucose-6-phosphatase activity], in Liver, Cell Line, Tumor (PMID 22492524)
- Cyclic AMP results in increased glycogen catabolic process, in Liver (PMID 24911673)
- [Epinephrine results in increased abundance of Cyclic AMP] which results in increased glycogen catabolic process, in Hepatocytes, Cells, Cultured (PMID 6253273)
- Tadalafil inhibits the reaction [Cyclic AMP results in increased glycogen catabolic process], in Liver (PMID 24911673)
- [amlexanox results in decreased histamine secretion mediated by immunoglobulin] which results in increased abundance of Cyclic AMP, in Mast Cells (PMID 2433225)
- Clofibrate inhibits the reaction [[Norepinephrine results in increased lipid catabolic process] which results in increased abundance of Cyclic AMP], in Adipocytes (PMID 162783)
- Clofibrate inhibits the reaction [[Procaine inhibits the reaction [Norepinephrine results in increased lipid catabolic process]] which results in increased abundance of Cyclic AMP], in Adipocytes (PMID 162783)
- Cyclic AMP results in increased lipid catabolic process, in Adipose Tissue, Adipocytes (PMID 1659919)
- Cyclic AMP results in increased lipid catabolic process, in Epididymis, Adipose Tissue, Adipocytes, Cells, Cultured (PMID 10894095)
- [Norepinephrine results in increased lipid catabolic process] which results in increased abundance of Cyclic AMP, in Adipocytes (PMID 162783)
- [Procaine inhibits the reaction [Norepinephrine results in increased lipid catabolic process]] which results in increased abundance of Cyclic AMP, in Adipocytes (PMID 162783)
- Propranolol inhibits the reaction [Cyclic AMP results in increased lipid catabolic process], in Adipose Tissue, Adipocytes (PMID 1659919)
- Cyclic AMP promotes the reaction [Carbazilquinone affects micronucleus organization], in Erythrocytes, Micronuclei, Chromosome-Defective (PMID 18621143)
- Cyclic AMP promotes the reaction [Fluorouracil affects micronucleus organization], in Erythrocytes, Micronuclei, Chromosome-Defective (PMID 18621143)
- Cyclic AMP promotes the reaction [Mitomycin affects micronucleus organization], in Erythrocytes, Micronuclei, Chromosome-Defective (PMID 18621143)
- Cyclic AMP promotes the reaction [Vincristine affects micronucleus organization], in Erythrocytes, Micronuclei, Chromosome-Defective (PMID 18621143)
- 1,3-dipropyl-8-cyclopentylxanthine inhibits the reaction [Cyclic AMP promotes the reaction [Potassium Chloride results in increased muscle contraction]], in Vas Deferens (PMID 39151807)
- 9-chloro-2-(2-furyl)-(1,2,4)triazolo(1,5-c)quinazolin-5-imine inhibits the reaction [Cyclic AMP promotes the reaction [Potassium Chloride results in increased muscle contraction]], in Vas Deferens (PMID 39151807)
- alpha,beta-methyleneadenosine 5'-diphosphate inhibits the reaction [Cyclic AMP promotes the reaction [Potassium Chloride results in increased muscle contraction]], in Vas Deferens (PMID 39151807)
- Cyclic AMP promotes the reaction [Potassium Chloride results in increased muscle contraction], in Vas Deferens (PMID 39151807)
- Cyclic AMP results in increased positive regulation of erythrocyte differentiation, in Erythroblasts (PMID 18621143)
